RHEA:54040: dolathalia-3,7,11-triene synthase

Enzyme classification: EC 4.2.3.168, dolathalia-3,7,11-triene synthase
Equation: (2E,6E,10E)-geranylgeranyl diphosphate = (3E,7E)-dolathalia-3,7,11-triene + diphosphate
Left side:
- (2E,6E,10E)-geranylgeranyl diphosphate [2-trans,6-trans,10-trans-geranylgeranyl diphosphate(3−)]: CHEBI:58756; formula C20H33O7P2, charge -3; SMILES CC(C)=CCC/C(C)=C/CC/C(C)=C/CC/C(C)=C/COP(=O)([O-])OP(=O)([O-])[O-]
Right side:
- (3E,7E)-dolathalia-3,7,11-triene: CHEBI:138039; formula C20H32, charge 0; SMILES C/C1=C\CC2(C)CCC(C)(C)C=C2CC/C(C)=C/CC1
- diphosphate [diphosphate(3−)]: CHEBI:33019; formula HO7P2, charge -3; SMILES O=P([O-])([O-])OP(=O)([O-])O
Reaction SMILES (left to right): CC(C)=CCC/C(C)=C/CC/C(C)=C/CC/C(C)=C/COP(=O)([O-])OP(=O)([O-])[O-]>>C/C1=C\CC2(C)CCC(C)(C)C=C2CC/C(C)=C/CC1.O=P([O-])([O-])OP(=O)([O-])O
Status: approved, chemically balanced.
Cross-references: MetaCyc RXN-18812; KEGG R11833

Enzymes curated in Swiss-Prot (1 proteins, 1 organisms):
- Arabidopsis thaliana (Mouse-ear cress): TPS20, Bifunctional dolabella-3,7-dien-18-ol synthase/dolathalia-3,7,11-triene synthase TPS20, chloroplastic (A0A178U9Y5; experimental; PMID:27933080)

Literature: PMID:27933080
